# NAC042 regulon

Organism: Arabidopsis thaliana
Source: AGRIS AtRegNet

Activated targets (2):
- GAI (AT1G14920), GRAS family transcription factor family protein: direct, Activation et al.
- RGL1 (AT1G66350), RGA-like 1: direct, Activation et al.

Repressed targets (3):
- GA3OX1 (AT1G15550), gibberellin 3-oxidase 1: direct
- DWF4 (AT3G50660), Cytochrome P450 superfamily protein: direct
- PIL5 (AT2G20180), phytochrome interacting factor 3-like 5: direct

Regulator gene: AT2G43000, NAC domain containing protein 42
